Organism: Homo sapiens

Steps (the source gives no order):

Reaction 1: Transport
Moves between compartments (not named in the source): SMO
Evidence (PubMed): 12123571, 19948480

Reaction 2: Transport
Moves between compartments (not named in the source): GLI2
Evidence (PubMed): 19996169, 10806483

Reaction 3: Binding
Participants: SKI, GLI2
Evidence (PubMed): 12435627

Reaction 4: Binding
Participants: SDC2, SHH
Evidence (PubMed): 11959830

Reaction 5: Binding
Participants: GLI3, KIF7:KIF27
Where:
  KIF7:KIF27 = complex of KIF7, KIF27
Evidence (PubMed): 19549984

Reaction 6: Binding
Participants: SUFU
Evidence (PubMed): 10564661

Reaction 7: Binding
Participants: SMAD1:GLI2 [Nucleus], NR2E1
Where:
  SMAD1:GLI2 = complex of SMAD1, GLI2
Evidence (PubMed): 19505455

Reaction 8: Binding
Participants: GLI3, STK36
Evidence (PubMed): 10806483

Reaction 9: Binding
Participants: SMO, PTCH1
Evidence (PubMed): 9811851

Reaction 10: Binding
Participants: PTCH1, DHH
Evidence (PubMed): 8906787, 9811851

Reaction 11: Binding
Participants: SHH, PTCH2
Evidence (PubMed): 9811851

Reaction 12: Binding
Participants: SHH, PTCH1
Evidence (PubMed): 9811851

Reaction 13: Binding
Participants: KIF7, GLI2
Evidence (PubMed): 19592253, 19666503, 19549984

Reaction 14: Binding
Participants: GLI2, STK36
Evidence (PubMed): 10806483

Reaction 15: Binding
Participants: STK36, GLI1
Evidence (PubMed): 10806483

Reaction 16: Binding
Participants: STK36, SUFU
Evidence (PubMed): 10806483

Reaction 17: Binding
Participants: SUFU, GLI2
Evidence (PubMed): 19371734, 10564661

Reaction 18: Binding
Participants: GLI3, SUFU
Evidence (PubMed): 19371734, 10564661

Reaction 19: Binding
Participants: GAS1, SHH
Evidence (PubMed): 11572986

Reaction 20: Binding
Participants: SHH:PTCH1, SMO
Where:
  SHH:PTCH1 = complex of SHH, PTCH1
Evidence (PubMed): 19561609, 8906787

Reaction 21: Binding
Participants: SUFU, GLI1
Evidence (PubMed): 12426310, 10559945, 19371734, 10564661

Reaction 22: Binding
Participants: HHIP, DHH
Evidence (PubMed): 10050855, 11435703

Reaction 23: Binding
Participants: IHH, HHIP
Evidence (PubMed): 10050855, 11435703

Reaction 24: Binding
Participants: SAP18, SUFU
Evidence (PubMed): 11960000, 14611647

Reaction 25: Binding
Participants: SKI, GLI3
Evidence (PubMed): 12435627

Reaction 26: Binding
Participants: PTCH2, SMO
Evidence (PubMed): 9811851

Reaction 27: Binding
Participants: YWHAE, GLI1
Evidence (PubMed): 19996099

Reaction 28: Binding
Participants: HHIP, SHH
Evidence (PubMed): 19561609, 10050855, 11435703

Reaction 29: Binding
Participants: PTCH2, IHH
Evidence (PubMed): 9811851

Reaction 30: Binding
Participants: PTCH1, IHH
Evidence (PubMed): 9811851

Reaction 31: Binding
Participants: CDK8:MED23:MED1:MED12:MED6 [Nucleus], GLI3
Where:
  CDK8:MED23:MED1:MED12:MED6 = complex of CDK8, MED23, MED1, MED12, MED6
Evidence (PubMed): 17000779

Reaction 32: Binding
Participants: CTNNB1, GLI1
Evidence (PubMed): 19329935

Reaction 33: Binding
Participants: DHH, PTCH2
Evidence (PubMed): 9811851

Reaction 34: Binding
Participants: ADRBK1 (GRK2), PTCH1
Evidence (PubMed): 19502428

Reaction 35: Binding
Participants: GLI3, YWHAE
Evidence (PubMed): 19996099

Reaction 36: Binding
Participants: GLI2, YWHAE
Evidence (PubMed): 19996099

Reaction 37: Binding
Participants: SMO, ARRB2
Evidence (PubMed): 15618519, 16908539

Reaction 38: Binding
Participants: GLI1, DYRK1A
Evidence (PubMed): 12138125

Reaction 39: Binding
Participants: CREBBP, GLI3
Evidence (PubMed): 10075717

Reaction 40: Transport
Moves between compartments (not named in the source): RAB23
Evidence (PubMed): 14617350

Reaction 41: Transport
Moves between compartments (not named in the source): GLI2
Evidence (PubMed): 19996169, 10806483

Reaction 42: Transport
Moves between compartments (not named in the source): GLI1
Evidence (PubMed): 19996169, 10806483

Reaction 43: Transport
Moves between compartments (not named in the source): SUFU
Evidence (PubMed): 12426310, 10559945, 19371734, 10564661

Reaction 44: Transport
Moves between compartments (not named in the source): PTCH1
Evidence (PubMed): 12123571

Reaction 45: Transport
Moves between compartments (not named in the source): GLI3
Evidence (PubMed): 19996169, 10806483

Reaction 46: Transport
Moves between compartments (not named in the source): CCNB1
Evidence (PubMed): 11331587, 19502428

Reaction 47: Binding
Participants: GLI1, SAP18:SUFU:SIN3A [Nucleus]
Where:
  SAP18:SUFU:SIN3A = complex of SAP18, SUFU, SIN3A
Evidence (PubMed): 11960000

Reaction 48: Transport
Reaction: PTCH1:SMO [plasma membrane] -> PTCH1:SMO [Endosome]
Where:
  PTCH1:SMO = complex of PTCH1, SMO
Evidence (PubMed): 12123571

Reaction 49: Binding
Participants: BOC, SHH
Evidence (PubMed): 16647304

Reaction 50: Binding
Participants: SHH, CDON
Evidence (PubMed): 16647304

Reaction 51: Transport
Moves between compartments (not named in the source): ARRB2
Evidence (PubMed): 15618519

Reaction 52
Reaction: SHH -> SHH {n-palmitoyl-cysteine at 24} [endoplasmic reticulum]
Catalyst: HHAT
Evidence (PubMed): 18534984

Reaction 53: Phosphorylation
Reaction: GLI1 -> GLI1 {phosphorylated}
Catalyst: DYRK1A
Evidence (PubMed): 12138125

Reaction 54
Reaction: SHH -> SHH {n-palmitoyl-cysteine at 24} [Golgi complex]
Catalyst: HHAT
Evidence (PubMed): 18534984

Reaction 55: Phosphorylation
Reaction: GLI1 -> GLI1 {O-phospho-L-serine at 640}
Catalyst: PRKACA
Evidence (PubMed): 19996099

Reaction 56: Phosphorylation
Reaction: AKT1 -> AKT1 {O-phospho-L-serine at 473}

Reaction 57: Phosphorylation
Reaction: GLI3 -> GLI3 {O-phospho-L-serine at 1006}
Catalyst: PRKACA
Evidence (PubMed): 19996099

Reaction 58: Phosphorylation
Reaction: SMO -> SMO {phosphorylated}
Catalyst: ADRBK1 (GRK2)
Evidence (PubMed): 15618519

Genes (39): AKT1, ARRB2, BOC, CCNB1, CDK8, CDON, CREBBP, CTNNB1, DHH, DYRK1A, GAS1, GLI1, GLI2, GLI3, GRK2, HHAT, HHIP, IHH, KIF27, KIF7, MED1, MED12, MED23, MED6, NR2E1, PRKACA, PTCH1, PTCH2, RAB23, SAP18, SDC2, SHH, SIN3A, SKI, SMAD1, SMO, STK36, SUFU, YWHAE

These steps make up the pathway: Hedgehog
NetPath (Pathway Commons 12)